N,1-diacyl-sn-glycero-3-phosphoethanolamine (cpd41363) in ModelSEED biochemistry

formula C7H11NO8PR2, charge -1; SMILES *C(=O)NCCOP(=O)([O-])OC[C@H](O)COC(*)=O

Synonyms: N,1-diacyl-sn-glycero-3-phosphoethanolamine(1-)

ChEBI 85216

Formed in:
- H2O + N-acyl-1,2-diacyl-sn-glycero-3-phosphoethanolamine <=> Carboxylic acid + N,1-diacyl-sn-glycero-3-phosphoethanolamine (rxn52090)
Consumed in:
- H2O + N,1-diacyl-sn-glycero-3-phosphoethanolamine <=> Carboxylic acid + N-acyl-sn-glycero-3-phosphoethanolamine (rxn52080)
- H2O + N,1-diacyl-sn-glycero-3-phosphoethanolamine <=> H+ + 1-Acyl-sn-glycerol 3-phosphate + N-(Long-chain-acyl)ethanolamine (rxn53436)